PRKG2 (protein kinase cGMP-dependent 2)
Homo sapiens, PhosphoSitePlus kinase-substrate dataset

Notation: residue and position, then seven residues on each side, with modifiable residues in lower case

Substrates (10):
- PDGFRB (platelet derived growth factor receptor beta): S712 sDkRRPPsAELysNA in PK_Tyr_Ser-Thr (in vivo); S254 WTYPRKEsGRLVEPV in Ig_3 (in vivo)
- PTPN6 (protein tyrosine phosphatase non-receptor type 6): S557 AKAsRtssKHkEDVy (in vivo); S556 HAKAsRtssKHkEDV (in vivo); S553 kNAHAKAsRtssKHk (in vivo)
- MET (MET proto-oncogene, receptor tyrosine kinase): S985 PHLDRLVsARsVsPt (in vivo)
- EGFR (epidermal growth factor receptor): T430 LEIIRGRtKQHGQFS in Recep_L_domain (in vivo and in vitro); T693 RELVEPLtPsGEAPN (in vivo)
- LASP1 (LIM and SH3 protein 1): S146 MEPERRDsQDGssyR (in vitro)
- NOS3 (nitric oxide synthase 3): T495 TGITRKKtFKEVANA (in vitro); S1177 TSRIRtQsFsLQERQ (in vitro); S633 WRRKRKEssNtDsAG in Flavodoxin_1 (in vitro)
- PTS (6-pyruvoyltetrahydropterin synthase): S19 AQVSRRIsFSASHRL in PTPS (in vivo and in vitro)
- ERBB2 (erb-b2 receptor tyrosine kinase 2): T686 QQKIRKYtMRRLLQE (in vivo)
- CTH (cystathionine gamma-lyase): S377 SDTLIRLsVGLEDEE in Cys_Met_Meta_PP (in vivo)
- IRAG1 (inositol 1,4,5-triphosphate receptor associated 1): S689 NMPRRRVsVAVVPKF in MRVI1 (in vitro, mouse kinase)
